Endothelial S1pr2 regulates post-ischemic angiogenesis via AKT/eNOS signaling pathway
Endothelial S1pr2 regulates post-ischemic angiogenesis via AKT/eNOS signaling pathway. Caixia Zhou, et al. Theranostics. 2022;12(11):5172-5188. PMC9274736, F8

Graphic abstract shows that endothelial cell-expressing S1pr2 plays an important role in post-ischemic angiogenesis and blood flow recovery via AKT/eNOS signaling pathway in peripheral artery disease, and that EC-targeted therapy against S1pr2 might be a potential and novel intervention for patients with peripheral artery disease.
